CHAT (Homo sapiens): relations recorded in PhosphoSitePlus

CHAT has its phosphorylation controlled by CAMK2A [PMID 12486117]; PRKCA [PMID 12486117, 15381704]; PRKCB [PMID 12486117, 15381704]; PRKCD [PMID 12486117, 15381704]; PRKCE [PMID 12486117, 15381704]; PRKCG [PMID 12486117, 15381704]; PRKCZ [PMID 12486117, 15381704].